capsazepine
Cavia, Comparative Toxicogenomics Database, MeSH C071423

Interactions in context:
- capsazepine inhibits the reaction [Capsaicin results in increased secretion of CALCA protein] (PMID 7694442)
- capsazepine inhibits the reaction [Capsaicin results in increased secretion of TAC1 protein] (PMID 7694442)
